Protein lipoylation via endogenous pathway in Methylorubrum populi (strain ATCC BAA-705 / NCIMB 13946 / BJ001) (Methylobacterium populi)

Class: Protein modification

Sub-pathway: protein N(6)-(lipoyl)lysine from octanoyl-[acyl-carrier-protein]
Step 2 of 2: Lipoyl synthase, gene lipA (Mpop_2923), UniProt B1ZEL4, EC 2.8.1.8
  [[Fe-S] cluster scaffold protein carrying a second [4Fe-4S](2+) cluster] + N(6)-octanoyl-L-lysyl-[protein] + 2 oxidized [2Fe-2S]-[ferredoxin] + 2 S-adenosyl-L-methionine + 4 H(+) = [[Fe-S] cluster scaffold protein] + N(6)-[(R)-dihydrolipoyl]-L-lysyl-[protein] + 4 Fe(3+) + 2 hydrogen sulfide + 2 5'-deoxyadenosine + 2 L-methionine + 2 reduced [2Fe-2S]-[ferredoxin] [RHEA:16585]
  Cofactors: [4Fe-4S] cluster
  Location: Cytoplasm
  Function: Catalyzes the radical-mediated insertion of two sulfur atoms into the C-6 and C-8 positions of the octanoyl moiety bound to the lipoyl domains of lipoate-dependent enzymes, thereby converting the octanoylated domains into lipoylated derivatives.
  Evidence for the pathway: by sequence model
